Organism: Homo sapiens
Location: Membrane; Multi-pass membrane protein
General function: Involved in ligand-gated sodium channel activity
Specific function: Sodium permeable non-voltage-sensitive ion channel inhibited by the diuretic amiloride. Mediates the electrodiffusion of the luminal sodium (and water, which follows osmotically) through the apical membrane of epithelial cells. Controls the reabsorption of sodium in kidney, colon, lung and sweat glands. Also plays a role in taste perception
Domains: ASC (PF00858)

Pathways
Amiloride Action Pathway (SMP00133); Bendroflumethiazide Action Pathway (SMP00090); Blue diaper syndrome (SMP00583); Bumetanide Action Pathway (SMP00088); Chlorothiazide Action Pathway (SMP00078); Chlorthalidone Action Pathway (SMP00122); Cyclothiazide Action Pathway (SMP00103); Cystinuria (SMP00723); Eplerenone Action Pathway (SMP00135); Ethacrynic Acid Action Pathway (SMP00097); Furosemide Action Pathway (SMP00115); Glucose Transporter Defect (SGLT2) (SMP00184); Hartnup Disorder (SMP00189); Hydrochlorothiazide Action Pathway (SMP00100); Hydroflumethiazide Action Pathway (SMP00108); Iminoglycinuria (SMP00193); Indapamide Action Pathway (SMP00110); Kidney Function (SMP00483); Lysinuric Protein Intolerance (SMP00197); Lysinuric protein intolerance (LPI) (SMP00585); Methyclothiazide Action Pathway (SMP00081); Metolazone Action Pathway (SMP00105); Polythiazide Action Pathway (SMP00080); Quinethazone Action Pathway (SMP00091); Spironolactone Action Pathway (SMP00134); Torsemide Action Pathway (SMP00118); Triamterene Action Pathway (SMP00132); Trichlormethiazide Action Pathway (SMP00121)

Associated metabolites
Sodium; Triamterene; Amiloride (PMID 14726523, 14660613, 16423824, 16033954, 16107516)

Gene Ontology
Component: integral to membrane; intrinsic to membrane; cell part; membrane part; membrane
Function: transmembrane transporter activity; substrate-specific transmembrane transporter activity; ion transmembrane transporter activity; ion channel activity; cation channel activity; sodium channel activity; amiloride-sensitive sodium channel activity; transporter activity
Process: cation transport; ion transport; transport; establishment of localization; monovalent inorganic cation transport; sodium ion transport

References
PMID 14702039, PMID 15489334, PMID 16710414, PMID 7499195

Protein: Amiloride-sensitive sodium channel subunit delta (gene SCNN1D, UniProt P51172, HMDBP09093, locus 1p36.3-p36.2); also called Delta-ENaC, Delta-NaCH, ENaCD, Epithelial Na(+) channel subunit delta, Nonvoltage-gated sodium channel 1 subunit delta, SCNED